# F11
Organism: Homo sapiens
Modification: cleavage
Protein name: Coagulation factor XI

Substrates and sites (the sources may list a subunit or partner of the modifying enzyme):
HGF: Arg424 [SIGNOR; PMID 12372819]; Arg494 [SIGNOR; PMID 12372819]